Pathway: glycogen biosynthesis
Organism: Xanthomonas campestris pv. campestris (strain ATCC 33913 / DSM 3586 / NCPPB 528 / LMG 568 / P 25)

Class: Glycan biosynthesis

Member: Glycogen synthase, gene glgA (XCC0408), UniProt Q8PDD2, EC 2.4.1.21
  [(1->4)-alpha-D-glucosyl](n) + ADP-alpha-D-glucose = [(1->4)-alpha-D-glucosyl](n+1) + ADP + H(+) [RHEA:18189]
  Function: Synthesizes alpha-1,4-glucan chains using ADP-glucose.
  Evidence for the pathway: by sequence model
Member: 1,4-alpha-glucan branching enzyme GlgB 1, gene glgB1 (XCC0135), UniProt Q8PE48, EC 2.4.1.18
  Transfers a segment of a (1->4)-alpha-D-glucan chain to a primary hydroxy group in a similar glucan chain.
  Function: Catalyzes the formation of the alpha-1,6-glucosidic linkages in glycogen by scission of a 1,4-alpha-linked oligosaccharide from growing alpha-1,4-glucan chains and the subsequent attachment of the oligosaccharide to the alpha-1,6 position.
Member: 1,4-alpha-glucan branching enzyme GlgB 2, gene glgB2 (XCC0409), UniProt Q8PDD1, EC 2.4.1.18
  Transfers a segment of a (1->4)-alpha-D-glucan chain to a primary hydroxy group in a similar glucan chain.
